thiosulfate disproportionation I (thiol-dependent) (MetaCyc pathway)

1 reaction in ModelSEED biochemistry, ordered through shared intermediates.

1. H2S2O3 + 2 Thiols <=> H+ + Sulfite + H2S + Disulfides
  thiosulfate-thiol sulfurtransferase, rxn24684; EC 2.8.1.3

Classes: Sulfur Disproportionation; Thiosulfate Disproportionation; Sulfite Oxidation; Chemoautotrophic Energy Metabolism; Sulfur Compound Metabolism; Inorganic Nutrient Metabolism; Generation of Precursor Metabolite and Energy; Degradation/Utilization/Assimilation

Contained in: superpathway of thiosulfate metabolism (Desulfovibrio sulfodismutans); superpathway of sulfur metabolism (Desulfocapsa sulfoexigens)